Reaction: Thiamin_biomass = thiamine
Not balanced or not checked.

The same reaction in each source database:
- ModelSEED: Thiamin = Thiamin_biomass

Names: R_V0006

Source identifiers: ModelSEED rxn31151
MetaNetX MNXR179691
